Caption: Schematic of the c-MET pathway. Adapted from Loriot et al. (). ERK, extracellular related kinase; mTOR, mammalian target of rapamycin; PI3K, phosphoinositol triphosphate kinase.
Paper: Novel non-AR therapeutic targets in castrate resistant prostate cancer. Paul J. Toren, et al. Transl Androl Urol. 2013 Sep;2(3):265-277. PMC4708177, F2
Pathway figure: The c-MET pathway
